an N(6)-methyl-2'-deoxyadenosine in DNA (cpd42281) in ModelSEED biochemistry

Formed in:
- S-Adenosyl-L-methionine + a 2'-deoxyadenosine in DNA <=> S-Adenosyl-homocysteine + H+ + an N(6)-methyl-2'-deoxyadenosine in DNA (rxn48962)
Consumed in:
- O2 + 2-Oxoglutarate + an N(6)-methyl-2'-deoxyadenosine in DNA <=> CO2 + Succinate + Formaldehyde + a 2'-deoxyadenosine in DNA (rxn52814)